hexabromocyclododecane
Eisenia fetida, Comparative Toxicogenomics Database, MeSH C089796

Hexabromocyclododecane results in increased expression of mRNA:
- HSP70 (PMID 26117064)
